Organism: Homo sapiens
Source: PhosphoSitePlus regulatory sites

Modified sites with a known effect (1):
- T73 phosphorylation: RHQQGKVtVKYDRKE | domain PP1_inhibitor | function: molecular association, regulation; phosphorylation | process: cell cycle regulation; carcinogenesis, induced; cell motility, induced; cell growth, induced; cytoskeletal reorganization | protein binding: PPP1CA (induced) | PMID 25531779; 35090098

Protein: PPP1R14C (protein phosphatase 1 regulatory inhibitor subunit 14C)
Protein type: Inhibitor; Protein phosphatase, regulatory subunit
UniProt: Q8TAE6
